Pathway figure: Inhibition of Butyrylcholinesterase with Fluorobenzylcymserine, An Experimental Alzheimer’s Drug Candidate: Validation of Enzoinformatics Results by Classical and Innovative Enzyme Kinetic Analyses
Paper: Inhibition of Butyrylcholinesterase with Fluorobenzylcymserine, An Experimental Alzheimer’s Drug Candidate: Validation of Enzoinformatics Results by Classical and Innovative Enzyme Kinetic Analyses. Mohammad A. Kamal, et al. CNS Neurol Disord Drug Targets. ;16(7):820-827. PMC5831670, Fig. (4)
Text mining of the figure suggests these Homo sapiens genes: IL6, MIF, HMGB1

Caption: a). Scheme 1- Similarities between type 2 diabetes and type 3 diabetes (e.g., Alzheimer’s disease (AD)) reflecting a vital role for butyrylcholinesterase (BuChE) in regulating acetylcholine (ACh) levels (a key neurotransmitter that modulates the immune system via the “cholinergic anti-inflammatory pathway”). Hence, selective BuChE inhibition by a well tolerated anti-AD agent may provide a potentially valuable indirect action for mitigating type 2 diabetes by elevatimng ACh levels and consequently reducing proinflammatory cytokine levels which are known to drive the progression of both AD and type 2 diabetes. Abbreviations: eNO, endothelial-nitric oxide; LP, lipid peroxides; MD, membrane damage; VC, Vaso-constriction; IS, Immune-system; HLB, high level of BuChE; LGSI, Low-Grade Systemic-Inflammation; NS, Nervous System. b). Scheme 2 - Understanding of interaction of enzyme (BuChE), substrate (BuSCh) and the inhibitor (FBC) in current finding of a partial mixed type of inhibition system.
